Reaction: D-mannose + (alpha-D-mannosyl)5-beta-D-mannosyl-diacetylchitobiosyl-L-asparagine (protein) = (alpha-D-mannosyl)6-beta-D-mannosyl-diacetylchitobiosyl-L-asparagine (protein) + H2O
Not balanced or not checked.
Compounds:
- D-mannose (MNXM1364107; chebi:4208), C6H12O6, charge 0, SMILES OC[C@H]1OC(O)[C@@H](O)[C@@H](O)[C@@H]1O
- (alpha-D-mannosyl)5-beta-D-mannosyl-diacetylchitobiosyl-L-asparagine (protein) (MNXM6536; biggM:m5masnB1)
- (alpha-D-mannosyl)6-beta-D-mannosyl-diacetylchitobiosyl-L-asparagine (protein) (MNXM9450; biggM:m6masnB1)
- H2O (WATER; mnx:WATER), H2O, charge 0, SMILES [H]O[H]

The same reaction in each source database:
- BiGG: (alpha-D-mannosyl)5-beta-D-mannosyl-diacetylchitobiosyl-L-asparagine (protein) + D-Mannose = H2O H2O + (alpha-D-mannosyl)6-beta-D-mannosyl-diacetylchitobiosyl-L-asparagine (protein)

Names: Mannosyl-oligosaccharide 1,2-alpha-mannosidase, Golgi apparatus

Source identifiers: BiGG MM6B1ag
MetaNetX MNXR101641
